Factor-VIIIa (cpd27047) in ModelSEED biochemistry

formula C4H5N2O3R4, charge 1; SMILES *[NH2+][C@@H](*)C(=O)N[C@@H](*)C(=O)O*

Synonyms: a factor VIIIa

MetaCyc Factor-VIIIa

Consumed in:
- Factor-VIIIa <=> Peptides (rxn21126, EC 3.4.21.69)
- H2O + Factor-VIIIa <=> H+ + 2 Peptides-holder (rxn43166, EC 3.4.21.69)